Category: M12: Astacin/Adamalysin
Organism: Homo sapiens
Source: scConnect, family

Members (40):
ADAM10, ADAM11, ADAM12, ADAM15, ADAM17, ADAM18, ADAM19, ADAM2, ADAM20, ADAM21, ADAM22, ADAM23, ADAM28, ADAM29, ADAM30, ADAM32, ADAM33, ADAM7, ADAM8, ADAM9, ADAMTS1, ADAMTS10, ADAMTS12, ADAMTS13, ADAMTS14, ADAMTS15, ADAMTS16, ADAMTS17, ADAMTS18, ADAMTS19, ADAMTS2, ADAMTS20, ADAMTS3, ADAMTS4, ADAMTS5, ADAMTS6, ADAMTS7, ADAMTS8, ADAMTS9, BMP1